L-tryptophan biosynthesis in Zymomonas mobilis subsp. mobilis (strain ATCC 31821 / ZM4 / CP4)

Class: Amino-acid biosynthesis

Sub-pathway: L-tryptophan from chorismate
Step 3 of 5: N-(5'-phosphoribosyl)anthranilate isomerase, gene trpF (ZMO0586), UniProt Q5NPZ5, EC 5.3.1.24
  N-(5-phospho-beta-D-ribosyl)anthranilate = 1-(2-carboxyphenylamino)-1-deoxy-D-ribulose 5-phosphate [RHEA:21540]
  Evidence for the pathway: by sequence model
Step 4 of 5: Indole-3-glycerol phosphate synthase, gene trpC (ZMO0545), UniProt Q5NQ36, EC 4.1.1.48
  1-(2-carboxyphenylamino)-1-deoxy-D-ribulose 5-phosphate + H(+) = (1S,2R)-1-C-(indol-3-yl)glycerol 3-phosphate + CO2 + H2O [RHEA:23476]
  Evidence for the pathway: by sequence model
Step 5 of 5: Tryptophan synthase alpha chain, gene trpA (ZMO0584), UniProt Q5NPZ7, EC 4.2.1.20
  (1S,2R)-1-C-(indol-3-yl)glycerol 3-phosphate + L-serine = D-glyceraldehyde 3-phosphate + L-tryptophan + H2O [RHEA:10532]
  Evidence for the pathway: by sequence model
